VPS28: pathway-derived functional interactions
Reactome functional interaction network. Organism: Homo sapiens.

- VPS28 acts on [activation, catalysis, same complex, shared input] RPS27A, UBA52, UBB, UBC.
- VPS28 acts on [activation] ARL13B, CETN1, CFTR, HBB, HDAC6, HSPA8, IFT88, PARK7, PCNT, PLIN2, PLIN3, PPIA, RNASE1.
- VPS28 is functionally linked, without direction, to [same complex, same reaction, shared input] CHMP2A, CHMP2B, CHMP3, CHMP4A, CHMP4B, CHMP4C, CHMP6, CHMP7, VPS4A.
- VPS28 is functionally linked, without direction, to [same complex, same reaction] CHMP1A.
- VPS28 is functionally linked, without direction, to [same complex, shared input] CHMP5, NEDD4L, PDCD6IP, SNF8, VPS25, VPS36, VPS4B, VTA1.
- VPS28 is functionally linked, without direction, to [same complex] MVB12A, MVB12B, TSG101, UBAP1, VPS37A, VPS37B, VPS37C, VPS37D.
- VPS28 is functionally linked, without direction, to [shared input] HGS, STAM, STAM2.